Regulator: ZSCAN16 (zinc finger and SCAN domain containing 16)
Species: Homo sapiens
Database: CollecTRI2
Regulator class: DNA-binding transcription factor
Content: signed links from curated resources and from text mining of abstracts (ExTRI2); counts in brackets are statements of an increase or a decrease

Activated targets (1):
- ATF2 (activating transcription factor 2): ExTRI2; PMID 34498716

Targets with no sign in the literature, given a positive sign by the database's default rules (3):
- MAPK14 (mitogen-activated protein kinase 14): ExTRI2; PMID 32172065, 33054976
- MTOR (mechanistic target of rapamycin kinase): ExTRI2; PMID 32172065, 33054976
- AKT1 (AKT serine/threonine kinase 1): ExTRI2; PMID 32172065, 33054976
